an undecaketide-[streptovaricin-PKS] (cpd48948) in ModelSEED biochemistry

formula C49H72N4O18PR2S, charge -1; SMILES *[NH2+][C@@H](COP(=O)([O-])OCC(C)(C)[C@@H](O)C(=O)NCCC(=O)NCCSC(=O)/C(C)=C/C=C/[C@H](C)[C@H](O)[C@@H](C)[C@@H](O)[C@@H](C)[C@H](O)[C@H](C)[C@@H](O)C(C)/C=C(\C)C(=O)[C-]1C(=O)C(C)C(O)C2=C1C(=O)C=C(N)C2=O)C(*)=O

Synonyms: a 3-amino-5,7-dihydroxy-6-methyl-8-[(2E,13E,15E)-5,7,9,11-tetrahydroxy-2,4,6,8,10,12,16-heptamethyl-17-oxooctadeca-2,13,15-trienoyl]-1,4,5,6-tetrahydronaphthalene-1,4-dione-[streptovaricin-PKS]

MetaCyc Streptovaricin-Undecaketide-PKS

Formed in:
- 6 NADPH + 12 H+ + Malonyl-CoA + 6 D-methylmalonyl-CoA + 7-(5-amino-3,6-dioxocyclohexa-1,4-dien-1-yl)-7-hydroxy-2,6-dimethyl-3,5-dioxoheptanoyl-[streptovaricin PKS] <=> 3 H2O + 6 NADP + 7 CoA + 7 CO2 + an undecaketide-[streptovaricin-PKS] (rxn57771)
Consumed in:
- H+ + an undecaketide-[streptovaricin-PKS] <=> Polyketide-ACP-Proteins + prostreptovaricin (rxn57886)